Organism: Pseudomonas fluorescens (strain SBW25)

Sub-pathway: chorismate from D-erythrose 4-phosphate and phosphoenolpyruvate
Step 2 of 7: 3-dehydroquinate synthase, gene aroB (PFLU_0412), UniProt C3KAI3, EC 4.2.3.4
  7-phospho-2-dehydro-3-deoxy-D-arabino-heptonate = 3-dehydroquinate + phosphate [RHEA:21968]
  Cofactors: Co(2+), Zn(2+), NAD(+)
  Location: Cytoplasm
  Function: Catalyzes the conversion of 3-deoxy-D-arabino-heptulosonate 7-phosphate (DAHP) to dehydroquinate (DHQ).
  Evidence for the pathway: by sequence model
Step 7 of 7: Chorismate synthase, gene aroC (PFLU_4338), UniProt C3K084, EC 4.2.3.5
  5-O-(1-carboxyvinyl)-3-phosphoshikimate = chorismate + phosphate [RHEA:21020]
  Cofactors: FMNH2
  Evidence for the pathway: by sequence model

Pathway: chorismate biosynthesis (metabolic intermediate biosynthesis) in Pseudomonas fluorescens (strain SBW25).
